MNXR163904: reaction in the MetaNetX namespace

Reaction: H(+) (MNXM1) + O2 (MNXM735438) + alpha-hydroxyheme (MNXM818358) = CO (MNXM726637) + verdoheme (MNXM818357) + H2O (WATER)
Mass and charge balanced.

The same reaction in each source database:
- MetaCyc RXN-18342: alpha-hydroxyheme + dioxygen + H+ => verdoheme + carbon monoxide + H2O
